MNXR150355: homomethionine:2-oxo-acid aminotransferase

Reaction: L-homomethionine + a 2-oxo acid = 2-(5-methylsulfanyl)oxopentanoate + an L-alpha-amino acid
Not balanced or not checked.
Compounds:
- L-homomethionine (MNXM1371805; chebi:50708), C6H13NO2S, charge 0, SMILES CSCCC[C@H](N)C(=O)O
- a 2-oxo acid (named as in the source reaction)
- 2-(5-methylsulfanyl)oxopentanoate (MNXM2791; chebi:58815), C6H9O3S, charge -1, SMILES CSCCCC(=O)C(=O)[O-]
- an L-alpha-amino acid (MNXM381; chebi:59869), C2H4NO2*, charge 0, SMILES [*][C@H]([NH3+])C(=O)[O-]
EC numbers: 2.6.1.-

The same reaction in each source database:
- KEGG R08622 (homomethionine:2-oxo-acid aminotransferase): 2-Oxo-5-methylthiopentanoic acid + L-Amino acid <=> Homomethionine + 2-Oxo acid
